tumor necrosis factor ligand superfamily member 13B
KEGG ortholog K05476
Symbol: TNFSF13B, TNFSF20, CD257

[Pathways]
- Cytokine-cytokine receptor interaction (map04060)
- NF-kappa B signaling pathway (map04064)
- Intestinal immune network for IgA production (map04672)
- Rheumatoid arthritis (map05323)

[Functional classification]
- KEGG Orthology (KO) > Brite Hierarchies > Protein families: signaling and cellular processes > Cytokines and neuropeptides
- KEGG Orthology (KO) > Brite Hierarchies > Protein families: signaling and cellular processes > CD molecules
- Cytokines and neuropeptides > Cytokines > Tumor necrosis fators
- CD molecules > Proteins

[Genes in model organisms]
- Homo sapiens (human): TNFSF13B
- Mus musculus (house mouse): Tnfsf13b
- Rattus norvegicus (rat): Tnfsf13b
- Danio rerio (zebrafish): tnfsf13b

[Cross-references]
- GO: 0005164

[References]
- Xu LG et al. Identification of downstream genes up-regulated by the tumor necrosis factor family member TALL-1. J Leukoc Biol 72:410-6 (2002) doi:10.1189/jlb.72.2.410
